Organism: Methanobrevibacter smithii (strain ATCC 35061 / DSM 861 / OCM 144 / PS)

Member: 3-phosphoshikimate 1-carboxyvinyltransferase, gene aroA (Msm_0273), UniProt A5UJV0, EC 2.5.1.19
  3-phosphoshikimate + phosphoenolpyruvate => 5-O-(1-carboxyvinyl)-3-phosphoshikimate + phosphate [RHEA:21256]
  Location: Cytoplasm
  Evidence for the pathway: by sequence model

Sub-pathway: chorismate from D-erythrose 4-phosphate and phosphoenolpyruvate
Step 3 of 7: 3-dehydroquinate dehydratase, gene aroD (Msm_0231), UniProt A5UJQ8, EC 4.2.1.10
  3-dehydroquinate = 3-dehydroshikimate + H2O [RHEA:21096]
  Evidence for the pathway: by sequence model
Step 4 of 7: Shikimate dehydrogenase (NADP(+)), gene aroE (Msm_1179), UniProt A5UMF6, EC 1.1.1.25
  shikimate + NADP(+) = 3-dehydroshikimate + NADPH + H(+) [RHEA:17737]
  Evidence for the pathway: by sequence model
Step 5 of 7: Shikimate kinase, gene aroK (Msm_0835), UniProt A5ULG2, EC 2.7.1.71
  shikimate + ATP = 3-phosphoshikimate + ADP + H(+) [RHEA:13121]
  Location: Cytoplasm
  Evidence for the pathway: by sequence model
Step 7 of 7: Chorismate synthase, gene aroC (Msm_1474), UniProt A5UNA1, EC 4.2.3.5
  5-O-(1-carboxyvinyl)-3-phosphoshikimate = chorismate + phosphate [RHEA:21020]
  Cofactors: FMNH2
  Evidence for the pathway: by sequence model

Pathway: chorismate biosynthesis (metabolic intermediate biosynthesis) in Methanobrevibacter smithii (strain ATCC 35061 / DSM 861 / OCM 144 / PS).
